Reaction: 5alpha-Pregnan-17alpha-ol-3,20-dione + [Oxidized NADPH---hemoprotein reductase] + H2O = 5alpha-pregnane-3,20-dione + [Reduced NADPH---hemoprotein reductase] + O2
Not balanced or not checked.
Compounds:
- 5alpha-Pregnan-17alpha-ol-3,20-dione (MNXM1132670; keggC:C22831), C21H32O3, charge 0, SMILES CC(=O)[C@@]1(O)CC[C@H]2[C@@H]3CC[C@H]4CC(=O)CC[C@]4(C)[C@H]3CC[C@@]21C
- [Oxidized NADPH---hemoprotein reductase] (MNXM729103; keggC:C03161)
- H2O (WATER; mnx:WATER), H2O, charge 0, SMILES [H]O[H]
- 5alpha-pregnane-3,20-dione (MNXM726449; chebi:28952), C21H32O2, charge 0, SMILES CC(=O)[C@H]1CC[C@H]2[C@@H]3CC[C@H]4CC(=O)CC[C@]4(C)[C@H]3CC[C@]12C
- [Reduced NADPH---hemoprotein reductase] (MNXM728239; keggC:C03024)
- O2 (MNXM735438; chebi:15379), O2, charge 0, SMILES O=O

The same reaction in each source database:
- KEGG: 5alpha-Pregnane-3,20-dione + [Reduced NADPH---hemoprotein reductase] + Oxygen <=> 5alpha-Pregnan-17alpha-ol-3,20-dione + [Oxidized NADPH---hemoprotein reductase] + H2O

Names: 5alpha-pregnane-3,20-dione,NADPH---hemoprotein reductase:oxygen oxidoreductase (17alpha-hydroxylating); steroid 17alpha-monooxygenase
EC numbers: 1.14.14.19 (steroid 17alpha-monooxygenase)
Source identifiers: KEGG R13212
MetaNetX MNXR199236
